Kinetic measurements of one enzymatic reaction
Homo sapiens: ketohexokinase (EC 2.7.1.3).
  forward direction; rate law Michaelis-Menten; recombinant; pH 7, 25 °C; kcat 4.8 ± 0.4 s^-1, concentration(ATP) 0.005 M, Km(D-Ribulose) 0.0018 ± 0.0002 M
Homo sapiens: ketohexokinase (EC 2.7.1.3), KHK (P50053). Source: Properties of normal and mutant recombinant human ketohexokinases and implications for the pathogenesis of essential fructosuria (PMID 12941785).
  forward direction; rate law Michaelis-Menten; recombinant; pH 7, 25 °C; Km(D-Ribulose) 0.0327 ± 0.0053 M, concentration(ATP) 0.005 M, kcat 7.6 ± 0.3 s^-1

Reaction: ATP + D-Ribulose <-> ADP + D-Ribulose 1-phosphate (SABIO-RK)